Curated chemical-gene interactions, Comparative Toxicogenomics Database (part 16 of 18)
Organism: Homo sapiens

- [the compound co-treated with Resveratrol] results in increased expression of TNFRSF10A mRNA (PMID 24289642)
- [the compound co-treated with thymoquinone] results in increased expression of TNFRSF10A mRNA (PMID 24289642)
- [the compound co-treated with caffeic acid phenethyl ester] results in increased expression of TNFRSF10B mRNA (PMID 24289642)
- [the compound co-treated with Resveratrol] results in increased expression of TNFRSF10B mRNA (PMID 24289642)
- [the compound co-treated with thymoquinone] results in increased expression of TNFRSF10B mRNA (PMID 24289642)
- [4-(N-methyl-N-nitrosamino)-1-(3-pyridyl)-1-butanone co-treated with the compound] results in decreased expression of TNFRSF8 mRNA (PMID 21882252)
- Catechin inhibits the reaction [[4-(N-methyl-N-nitrosamino)-1-(3-pyridyl)-1-butanone co-treated with the compound] results in decreased expression of TNFRSF8 mRNA] (PMID 21882252)
- chlorophyllin inhibits the reaction [the compound results in increased expression of TNFSF13 mRNA] (PMID 19152381)
- [the compound co-treated with benzo(b)fluoranthene] affects the expression of TNFSF4 mRNA (PMID 17690111)
- 2,4,4'-trichlorobiphenyl promotes the reaction [the compound results in increased phosphorylation of and results in increased expression of TP53 protein] (PMID 20840854)
- 2,4,5,2',4',5'-hexachlorobiphenyl promotes the reaction [the compound affects the localization of and results in increased expression of TP53 protein] (PMID 24954032)
- 2,4,5,2',4',5'-hexachlorobiphenyl promotes the reaction [the compound results in increased phosphorylation of and results in increased expression of TP53 protein] (PMID 20840854)
- 2,4,5,2',5'-pentachlorobiphenyl promotes the reaction [the compound affects the localization of TP53 protein] (PMID 20840854)
- 2,4,5,2',5'-pentachlorobiphenyl promotes the reaction [the compound results in increased phosphorylation of and results in increased expression of TP53 protein] (PMID 20840854)
- 2-methyl-2H-pyrazole-3-carboxylic acid (2-methyl-4-o-tolylazophenyl)amide inhibits the reaction [[Air Pollutants results in increased abundance of the compound] which results in increased expression of TP53 mRNA] (PMID 36982514)
- 2-methyl-2H-pyrazole-3-carboxylic acid (2-methyl-4-o-tolylazophenyl)amide inhibits the reaction [[Air Pollutants results in increased abundance of the compound] which results in increased expression of TP53 protein] (PMID 36982514)
- 3,4,5,3',4'-pentachlorobiphenyl inhibits the reaction [the compound affects the localization of TP53 protein] (PMID 20840854)
- 3,4,5,3',4'-pentachlorobiphenyl inhibits the reaction [the compound results in increased phosphorylation of and results in increased expression of TP53 protein] (PMID 20840854)
- Acrolein inhibits the reaction [the compound results in increased activity of TP53 protein] (PMID 12807757)
- [Air Pollutants results in increased abundance of [the compound co-treated with ceric oxide]] which results in increased expression of TP53 protein (PMID 36982514)
- [Air Pollutants results in increased abundance of the compound] which results in increased expression of TP53 mRNA (PMID 36982514)
- [Air Pollutants results in increased abundance of the compound] which results in increased expression of TP53 protein (PMID 36982514)
- [Air Pollutants results in increased abundance of the compound] which results in increased phosphorylation of TP53 protein (PMID 36982514)
- the compound affects the localization of and results in increased expression of TP53 protein (PMID 24954032)
- the compound results in increased expression of and results in increased phosphorylation of TP53 protein (PMID 15698582)
- the compound results in increased phosphorylation of and results in increased activity of TP53 protein (PMID 24664296)
- the compound results in increased phosphorylation of and results in increased expression of TP53 protein (PMID 20840854, 21457773)
- [Buthionine Sulfoximine results in decreased abundance of Glutathione] inhibits the reaction [the compound results in increased activity of TP53 protein] (PMID 12807757)
- Cadmium Chloride affects the reaction [the compound results in increased phosphorylation of TP53 protein] (PMID 25744307)
- Curcumin inhibits the reaction [the compound results in increased phosphorylation of and results in increased activity of TP53 protein] (PMID 24664296)
- Estradiol promotes the reaction [the compound affects the localization of and results in increased expression of TP53 protein] (PMID 24954032)
- fluoranthene promotes the reaction [the compound results in increased expression of TP53 protein] (PMID 22120587)
- fostriecin promotes the reaction [Tetrachlorodibenzodioxin promotes the reaction [the compound results in increased expression of TP53 protein]] (PMID 24954032)
- Nitrogen Oxides inhibits the reaction [the compound results in increased expression of TP53 protein] (PMID 16041517)
- Okadaic Acid affects the reaction [Estradiol promotes the reaction [the compound affects the localization of TP53 protein]] (PMID 24954032)
- Okadaic Acid affects the reaction [Tetrachlorodibenzodioxin promotes the reaction [the compound results in increased expression of TP53 protein]] (PMID 24954032)
- Okadaic Acid inhibits the reaction [2,4,5,2',4',5'-hexachlorobiphenyl promotes the reaction [the compound affects the localization of TP53 protein]] (PMID 24954032)
- Okadaic Acid inhibits the reaction [Tetrachlorodibenzodioxin promotes the reaction [the compound affects the localization of TP53 protein]] (PMID 24954032)
- Okadaic Acid promotes the reaction [2,4,5,2',4',5'-hexachlorobiphenyl promotes the reaction [the compound results in increased expression of TP53 protein]] (PMID 24954032)
- pifithrin inhibits the reaction [[Air Pollutants results in increased abundance of the compound] which results in increased expression of TP53 mRNA] (PMID 36982514)
- pifithrin inhibits the reaction [the compound results in increased expression of TP53 protein] (PMID 16258175)
- Tetrachlorodibenzodioxin promotes the reaction [the compound affects the localization of and results in increased expression of TP53 protein] (PMID 24954032)
- TP53 affects the susceptibility to the compound (PMID 10837373)
- TP53 protein affects the susceptibility to the compound (PMID 28882572, 29471073)
- [TP53 protein affects the susceptibility to the compound] which affects the chemical synthesis of 13-hydroxyellipticine (PMID 29471073)
- TP53 protein results in increased susceptibility to the compound (PMID 25398514)
- Vitamin E inhibits the reaction [the compound results in increased phosphorylation of and results in increased activity of TP53 protein] (PMID 24664296)
- Vitamin E inhibits the reaction [the compound results in increased phosphorylation of TP53 protein] (PMID 15837074)
- Wortmannin inhibits the reaction [the compound results in increased phosphorylation of TP53 protein] (PMID 15837074)
- pinocembrin inhibits the reaction [the compound results in increased expression of TP53BP1 protein] (PMID 33393179)
- TP63 protein affects the susceptibility to the compound (PMID 28882572)
- [Soot co-treated with the compound] results in increased expression of TPM4 protein modified form (PMID 24464499)
- [Ethanol co-treated with the compound] results in increased expression of TSPO mRNA (PMID 35412187)
- [the compound co-treated with 1,2,5,6-dibenzanthracene] affects the expression of TYROBP mRNA (PMID 17690111)
- [the compound co-treated with dibenzo(a,l)pyrene] affects the expression of TYROBP mRNA (PMID 17690111)
- [the compound co-treated with fluoranthene] affects the expression of TYROBP mRNA (PMID 17690111)
- [Soot co-treated with the compound] results in increased expression of U2AF2 protein (PMID 24464499)
- [the compound co-treated with 1,2,5,6-dibenzanthracene] affects the expression of UBE2A mRNA (PMID 17690111)
- [the compound co-treated with dibenzo(a,l)pyrene] affects the expression of UBE2A mRNA (PMID 17690111)
- [Soot co-treated with the compound] results in increased expression of UBE2N protein modified form (PMID 24464499)
- [Soot co-treated with the compound] results in increased expression of UGDH protein modified form (PMID 24464499)
- the compound promotes the reaction [Butyric Acid results in increased expression of UGT1A1 mRNA] (PMID 30439556)
- the compound results in increased expression of and results in increased activity of UGT1A1 protein (PMID 12566446)
- [Butyric Acid co-treated with the compound] results in increased expression of UGT1A1 mRNA (PMID 30439556)
- Butyric Acid promotes the reaction [the compound results in increased expression of UGT1A1 mRNA] (PMID 30439556)
- Luteolin inhibits the reaction [the compound results in increased expression of UGT1A1 mRNA] (PMID 20403331)
- [trichostatin A co-treated with the compound] results in increased expression of UGT1A1 mRNA (PMID 30439556)
- trichostatin A promotes the reaction [the compound results in increased expression of UGT1A1 mRNA] (PMID 30439556)
- UGT1A1 protein affects the susceptibility to the compound (PMID 21507987)
- UGT1A1 protein results in increased glucuronidation of the compound (PMID 14557274)
- UGT1A10 protein results in increased glucuronidation of the compound (PMID 14557274)
- the compound promotes the reaction [Butyric Acid results in increased expression of UGT1A4 mRNA] (PMID 30439556)
- [phenanthrene co-treated with pyrene co-treated with the compound co-treated with benzo(k)fluoranthene co-treated with dibenzo(a,l)pyrene co-treated with benzo(b)fluoranthene] results in increased expression of UGT1A6 mRNA (PMID 15566942)
- [phenanthrene co-treated with pyrene co-treated with the compound co-treated with benzo(k)fluoranthene co-treated with dibenzo(a,l)pyrene co-treated with benzo(b)fluoranthene] results in increased expression of UGT1A7 mRNA (PMID 15566942)
- UGT1A7 protein results in increased glucuronidation of the compound (PMID 14557274)
- UGT1A8 protein results in increased glucuronidation of the compound (PMID 14557274)
- UGT1A9 protein affects the susceptibility to the compound (PMID 21507987)
- UGT1A9 protein results in increased glucuronidation of the compound (PMID 14557274)
- UGT2A1 protein results in increased glucuronidation of the compound analog (PMID 21164388)
- [2-methyl-2H-pyrazole-3-carboxylic acid (2-methyl-4-o-tolylazophenyl)amide inhibits the reaction [Ethanol co-treated with the compound]] which results in increased expression of UQCC3 mRNA (PMID 35412187)
- [Ethanol co-treated with the compound] results in increased expression of UQCC3 mRNA (PMID 35412187)
- [Soot co-treated with the compound] results in increased expression of UQCRFS1 protein modified form (PMID 24464499)
- [[sodium arsenite results in increased abundance of Arsenic] which co-treated with the compound] results in increased expression of USP10 protein (PMID 32802178)
- [[sodium arsenite results in increased abundance of Arsenic] which co-treated with the compound] results in increased expression of USP18 protein (PMID 32802178)
- benzyloxycarbonylleucyl-leucyl-leucine aldehyde inhibits the reaction [Sirolimus inhibits the reaction [[[sodium arsenite results in increased abundance of Arsenic] which co-treated with the compound] results in increased expression of USP7 protein]] (PMID 32802178)
- benzyloxycarbonylleucyl-leucyl-leucine aldehyde inhibits the reaction [Wortmannin inhibits the reaction [[[sodium arsenite results in increased abundance of Arsenic] which co-treated with the compound] results in increased expression of USP7 protein]] (PMID 32802178)
- Sirolimus inhibits the reaction [[[sodium arsenite results in increased abundance of Arsenic] which co-treated with the compound] results in increased expression of USP7 protein] (PMID 32802178)
- [[sodium arsenite results in increased abundance of Arsenic] which co-treated with the compound] results in increased expression of USP7 protein (PMID 32802178)
- Wortmannin inhibits the reaction [[[sodium arsenite results in increased abundance of Arsenic] which co-treated with the compound] results in increased expression of USP7 protein] (PMID 32802178)
- [Soot co-treated with the compound] results in decreased expression of VCP protein modified form (PMID 24464499)
- [Calcitriol co-treated with the compound] results in increased expression of VDR protein (PMID 22837390)
- [the compound co-treated with sodium arsenite] results in increased expression of VIM mRNA (PMID 38602648)
- [Soot co-treated with the compound] results in increased expression of VIM protein modified form (PMID 24464499)
- [the compound co-treated with benzo(b)fluoranthene] affects the expression of VMP1 mRNA (PMID 17690111)
- [3,4,5,3',4'-pentachlorobiphenyl co-treated with the compound] results in decreased expression of XPA protein (PMID 19553035)
- Folic Acid inhibits the reaction [the compound results in decreased expression of XPA mRNA] (PMID 30020114)
- XPA 5' UTR polymorphism affects the susceptibility to the compound (PMID 15471894)
- [3,4,5,3',4'-pentachlorobiphenyl co-treated with the compound] results in decreased expression of XPC protein (PMID 19553035)
- Folic Acid inhibits the reaction [the compound results in decreased expression of XPC mRNA] (PMID 30020114)
- XPC polyA tail polymorphism affects the susceptibility to the compound (PMID 15471894)
- [the compound co-treated with 1-methylphenanthrene] affects the expression of XRCC1 mRNA (PMID 17690111)
- [the compound co-treated with fluoranthene] affects the expression of XRCC1 mRNA (PMID 17690111)
- chlorophyllin inhibits the reaction [the compound results in increased expression of ZNF701 mRNA] (PMID 19152381)

Effects on cell and tissue processes:
- the compound results in decreased activation of protein kinase B activity, in Embryoid Bodies (PMID 30659931)
- 2,4,5,2',4',5'-hexachlorobiphenyl inhibits the reaction [the compound results in increased apoptotic process], in Hep G2 Cells (PMID 24954032)
- [[ABT-737 co-treated with the compound] co-treated with [sodium arsenite results in increased abundance of Arsenic]] results in decreased apoptotic process, in Bronchi, Cell Line, Transformed (PMID 32802178)
- [the compound co-treated with ABT-737] results in increased apoptotic process, in Bronchi, Cell Line, Transformed (PMID 32802178)
- [the compound co-treated with eupatorin-5-methyl ether] results in increased apoptotic process, in MCF-7 Cells (PMID 23994263)
- the compound inhibits the reaction [Calcimycin results in increased apoptotic process], in Bronchi, Epithelial Cells, Cell Line (PMID 26419736)
- the compound promotes the reaction [[ferrous sulfate analog results in increased abundance of Iron] inhibits the reaction [Calcimycin results in increased apoptotic process]], in Bronchi, Epithelial Cells, Cell Line (PMID 26419736)
- the compound results in increased apoptotic process, in Keratinocytes, Cell Line (PMID 24239969)
- the compound results in increased apoptotic process, in Hep G2 Cells (PMID 24954032)
- the compound results in increased apoptotic process, in Brain, Cell Line, Tumor (PMID 28412278)
- the compound results in increased apoptotic process, in Placenta, Cell Line, Transformed (PMID 26359795)
- Clotrimazole inhibits the reaction [the compound results in increased apoptotic process], in Keratinocytes, Cell Line (PMID 24239969)
- CYP1B1 mutant form inhibits the reaction [the compound results in increased apoptotic process], in Keratinocytes, Cell Line (PMID 24239969)
- Estradiol inhibits the reaction [the compound results in increased apoptotic process], in Hep G2 Cells (PMID 24954032)
- [ferrous sulfate analog results in increased abundance of Iron] promotes the reaction [the compound inhibits the reaction [Calcimycin results in increased apoptotic process]], in Bronchi, Epithelial Cells, Cell Line (PMID 26419736)
- fostriecin inhibits the reaction [Tetrachlorodibenzodioxin inhibits the reaction [the compound results in increased apoptotic process]], in Hep G2 Cells (PMID 24954032)
- Okadaic Acid inhibits the reaction [2,4,5,2',4',5'-hexachlorobiphenyl inhibits the reaction [the compound results in increased apoptotic process]], in Hep G2 Cells (PMID 24954032)
- Okadaic Acid inhibits the reaction [Estradiol inhibits the reaction [the compound results in increased apoptotic process]], in Hep G2 Cells (PMID 24954032)
- Okadaic Acid inhibits the reaction [Tetrachlorodibenzodioxin inhibits the reaction [the compound results in increased apoptotic process]], in Hep G2 Cells (PMID 24954032)
- Tetrachlorodibenzodioxin inhibits the reaction [the compound results in increased apoptotic process], in Hep G2 Cells (PMID 24954032)
- USP7 protein affects the reaction [[[ABT-737 co-treated with the compound] co-treated with [sodium arsenite results in increased abundance of Arsenic]] results in decreased apoptotic process], in Bronchi, Cell Line, Transformed (PMID 32802178)
- [2-(4-morpholinyl)-8-phenyl-4H-1-benzopyran-4-one co-treated with the compound] results in increased autophagosome assembly, in Hepatocytes, Cell Line (PMID 30726812)
- the compound results in increased autophagosome assembly, in Hepatocytes, Cell Line (PMID 30726812)
- IGF1 protein inhibits the reaction [the compound results in increased autophagosome assembly], in Hepatocytes, Cell Line (PMID 30726812)
- the compound inhibits the reaction [pyrene results in increased calcium ion import], in Microvessels, Endothelial Cells, Cell Line, Intracellular Space (PMID 30248327)
- the compound results in increased calcium ion import, in Microvessels, Endothelial Cells, Cell Line, Intracellular Space (PMID 30248327)
- pyrene promotes the reaction [the compound results in increased calcium ion import], in Microvessels, Endothelial Cells, Cell Line, Intracellular Space (PMID 30248327)
- the compound results in increased cell aggregation, in Mammary Glands, Human, Epithelial Cells, Stem Cells, Cell Line (PMID 27740625)
- the compound results in increased cell chemotaxis, in A549 Cells (PMID 31778776)
- LINC00673 affects the reaction [the compound results in increased cell chemotaxis], in A549 Cells (PMID 31778776)
- the compound results in increased cell cycle, in Embryo, Mammalian, Lung, Fibroblasts, Cells, Cultured (PMID 16406622)
- Tretinoin inhibits the reaction [the compound results in increased cell cycle], in Embryo, Mammalian, Lung, Fibroblasts, Cells, Cultured (PMID 16406622)
- [the compound co-treated with Cadmium Chloride co-treated with lead acetate co-treated with sodium arsenite] results in increased cell death, in Hep G2 Cells (PMID 29502740)
- [the compound co-treated with Cadmium Chloride co-treated with lead acetate] results in increased cell death, in Hep G2 Cells (PMID 29502740)
- [the compound co-treated with Cadmium Chloride co-treated with sodium arsenite] results in increased cell death, in Hep G2 Cells (PMID 29502740)
- [the compound co-treated with Cadmium Chloride] results in increased cell death, in Hep G2 Cells (PMID 29502740)
- [the compound co-treated with lead acetate co-treated with sodium arsenite] results in increased cell death, in Hep G2 Cells (PMID 29502740)
- [the compound co-treated with lead acetate] results in increased cell death, in Hep G2 Cells (PMID 29502740)
- [the compound co-treated with naphthalene co-treated with phenanthrene] results in increased cell death, in Hep G2 Cells (PMID 29502740)
- [the compound co-treated with naphthalene co-treated with pyrene co-treated with phenanthrene] results in increased cell death, in Hep G2 Cells (PMID 29502740)
- [the compound co-treated with naphthalene co-treated with pyrene] results in increased cell death, in Hep G2 Cells (PMID 29502740)
- [the compound co-treated with naphthalene] results in increased cell death, in Hep G2 Cells (PMID 29502740)
- [the compound co-treated with phenanthrene] results in increased cell death, in Hep G2 Cells (PMID 29502740)
- [the compound co-treated with pyrene] results in increased cell death, in Hep G2 Cells (PMID 29502740)
- [the compound co-treated with sodium arsenite] results in increased cell death, in Hep G2 Cells (PMID 29502740)
- the compound results in increased cell death, in Lung, Epithelial Cells, Cell Line (PMID 24664296)
- the compound results in increased cell death, in Trophoblasts, Cell Line (PMID 25946486)
- the compound results in increased cell death, in HT29 Cells (PMID 33411230)
- Curcumin inhibits the reaction [the compound results in increased cell death], in Lung, Epithelial Cells, Cell Line (PMID 24664296)
- NFE2L2 mutant form inhibits the reaction [schizandrin B inhibits the reaction [the compound results in increased cell death]], in Trophoblasts, Cell Line (PMID 25946486)
- NFE2L2 mutant form promotes the reaction [the compound results in increased cell death], in Trophoblasts, Cell Line (PMID 25946486)
- schizandrin B inhibits the reaction [the compound results in increased cell death], in Trophoblasts, Cell Line (PMID 25946486)
- Vitamin E inhibits the reaction [the compound results in increased cell death], in Lung, Epithelial Cells, Cell Line (PMID 24664296)
- Acetylcysteine inhibits the reaction [the compound results in increased cell migration], in Breast, Epithelial Cells, Cell Line, Transformed (PMID 25724548)
- Acetylcysteine inhibits the reaction [the compound results in increased cell migration], in MCF-7 Cells (PMID 25724548)
- the compound results in increased cell migration, in Lung, Cell Line, Tumor (PMID 24847786)
- the compound results in increased cell migration, in Breast, Epithelial Cells, Cell Line, Transformed (PMID 25724548)
- the compound results in increased cell migration, in MCF-7 Cells (PMID 25724548)
- the compound results in increased cell migration, in Bronchi, Epithelial Cells (PMID 27003318)
- the compound results in increased cell migration, in Endometrium, Cell Line, Tumor (PMID 30236600)
- PARG affects the reaction [the compound results in increased cell migration], in Bronchi, Epithelial Cells (PMID 27003318)
- TWIST1 protein affects the reaction [the compound results in increased cell migration], in Lung, Cell Line, Tumor (PMID 24847786)
- U 0126 inhibits the reaction [the compound results in increased cell migration], in Breast, Epithelial Cells, Cell Line, Transformed (PMID 25724548)
- U 0126 inhibits the reaction [the compound results in increased cell migration], in MCF-7 Cells (PMID 25724548)
- alpha-naphthoflavone inhibits the reaction [the compound promotes the reaction [eupatorin-5-methyl ether results in decreased cell population proliferation]], in MCF-7 Cells (PMID 23994263)
- the compound affects cell population proliferation, in Endometrium, Cell Line, Tumor (PMID 30236600)
- [the compound co-treated with caffeic acid phenethyl ester] results in decreased cell population proliferation, in Lung, Epithelial Cells, Cell Line, Tumor (PMID 24289642)
- [the compound co-treated with Resveratrol] results in decreased cell population proliferation, in Lung, Epithelial Cells, Cell Line, Tumor (PMID 24289642)
- [the compound co-treated with thymoquinone] results in decreased cell population proliferation, in Lung, Epithelial Cells, Cell Line, Tumor (PMID 24289642)
- the compound promotes the reaction [eupatorin-5-methyl ether results in decreased cell population proliferation], in MCF-7 Cells (PMID 23994263)
- the compound results in decreased cell population proliferation, in Lung, Cell Line, Tumor (PMID 24847786, 29746904)
- the compound results in decreased cell population proliferation, in MCF-7 Cells (PMID 23994263)
- the compound results in decreased cell population proliferation, in Placenta, Cell Line, Transformed (PMID 26359795)
- MCL1 protein affects the reaction [[[sodium arsenite results in increased abundance of Arsenic] which co-treated with the compound] inhibits the reaction [ABT-737 results in decreased cell population proliferation]], in Bronchi, Cell Line, Transformed (PMID 32802178)
- [[sodium arsenite results in increased abundance of Arsenic] which co-treated with the compound] inhibits the reaction [ABT-737 results in decreased cell population proliferation], in Bronchi, Cell Line, Transformed (PMID 32802178)
- 4-(6-bromo-1,3-benzodioxol-5-yl)-3a,4,5,9b-3H-cyclopenta(c)quinoline inhibits the reaction [the compound promotes the reaction [bisphenol A results in decreased cell-substrate adhesion]], in Breast, Cell Line, Tumor (PMID 32670863)
- 4-(6-bromo-1,3-benzodioxol-5-yl)-3a,4,5,9b-3H-cyclopenta(c)quinoline inhibits the reaction [the compound results in decreased cell-substrate adhesion], in Breast, Cell Line, Tumor (PMID 32670863)
- 4-(6-bromo-1,3-benzodioxol-5-yl)-3a,4,5,9b-3H-cyclopenta(c)quinoline inhibits the reaction [bisphenol A promotes the reaction [the compound results in decreased cell-substrate adhesion]], in Breast, Cell Line, Tumor (PMID 32670863)
- AHR protein affects the reaction [the compound promotes the reaction [bisphenol A results in decreased cell-substrate adhesion]], in Breast, Cell Line, Tumor (PMID 32670863)
- AHR protein affects the reaction [the compound results in decreased cell-substrate adhesion], in Breast, Cell Line, Tumor (PMID 32670863)
- AHR protein affects the reaction [bisphenol A promotes the reaction [the compound results in decreased cell-substrate adhesion]], in Breast, Cell Line, Tumor (PMID 32670863)
- the compound promotes the reaction [bisphenol A results in decreased cell-substrate adhesion], in Breast, Cell Line, Tumor (PMID 32670863)
- the compound results in decreased cell-substrate adhesion, in Breast, Cell Line, Tumor (PMID 32670863)
- bisphenol A promotes the reaction [the compound results in decreased cell-substrate adhesion], in Breast, Cell Line, Tumor (PMID 32670863)
- GPER1 protein affects the reaction [the compound promotes the reaction [bisphenol A results in decreased cell-substrate adhesion]], in Breast, Cell Line, Tumor (PMID 32670863)
- GPER1 protein affects the reaction [the compound results in decreased cell-substrate adhesion], in Breast, Cell Line, Tumor (PMID 32670863)
- GPER1 protein affects the reaction [bisphenol A promotes the reaction [the compound results in decreased cell-substrate adhesion]], in Breast, Cell Line, Tumor (PMID 32670863)
- N-(2-(3H-indol-3-yl)ethyl)-9-isopropyl-2-(5-methyl-3-pyridyl)purin-6-amine inhibits the reaction [the compound promotes the reaction [bisphenol A results in decreased cell-substrate adhesion]], in Breast, Cell Line, Tumor (PMID 32670863)
- N-(2-(3H-indol-3-yl)ethyl)-9-isopropyl-2-(5-methyl-3-pyridyl)purin-6-amine inhibits the reaction [the compound results in decreased cell-substrate adhesion], in Breast, Cell Line, Tumor (PMID 32670863)
- N-(2-(3H-indol-3-yl)ethyl)-9-isopropyl-2-(5-methyl-3-pyridyl)purin-6-amine inhibits the reaction [bisphenol A promotes the reaction [the compound results in decreased cell-substrate adhesion]], in Breast, Cell Line, Tumor (PMID 32670863)
- [Air Pollutants results in increased abundance of [the compound co-treated with ceric oxide]] which results in decreased cellular metabolic process, in Trophoblasts, Cells, Cultured (PMID 36982514)
- the compound metabolite results in decreased cellular metabolic process, in Lymphocytes, Cell Line (PMID 32087850)
- the compound results in decreased cellular metabolic process, in A549 Cells (PMID 31154059, 35151814)
- the compound results in decreased cellular metabolic process, in Lung, Cell Line, Tumor (PMID 31154059)
- the compound results in decreased cellular metabolic process, in Hep G2 Cells (PMID 31830554, 35151814)
- the compound results in decreased cellular metabolic process, in HCT116 Cells (PMID 31830554, 35151814)
- the compound results in decreased cellular metabolic process, in HeLa Cells (PMID 31830554)
- the compound results in decreased cellular metabolic process, in Skin, Cell Line, Tumor (PMID 31830554)
- the compound results in decreased cellular metabolic process, in Bronchi, Epithelial Cells, Cell Line (PMID 30020114)
- the compound results in decreased cellular metabolic process, in Lung, Epithelial Cells, Cell Line (PMID 33393179)
- the compound results in decreased cellular metabolic process, in HT29 Cells (PMID 33411230)
- the compound results in decreased cellular metabolic process, in PC-3 Cells (PMID 35151814)
- the compound results in decreased cellular metabolic process, in Breast, Cell Line, Tumor (PMID 35151814)
- the compound results in decreased cellular metabolic process, in Adipose Tissue, Mesenchymal Stem Cells, Cells, Cultured (PMID 35151814)
- the compound results in decreased cellular metabolic process, in Leukocytes, Mononuclear, Cells, Cultured (PMID 35151814)

Compound: Benzo(a)pyrene (MeSH D001564)
